TLRs-signaling in microglial cells in different neurodegenerative disease progression
Regulation of Toll-Like Receptor (TLR) Signaling Pathway by Polyphenols in the Treatment of Age-Linked Neurodegenerative Diseases: Focus on TLR4 Signaling. Shofiul Azam, et al. Front Immunol. 2019;10:1000. PMC6522942, F2

TLRs-signaling in microglial cells in different neurodegenerative disease progression. Abnormal amyloid deposition in different neurodegenerative diseases may activate microglial cells through TLRs. Microglial activation may lead to further neuronal damage through secretion of proinflammatory cytokines (red), such as IL-6 and TNF-α, or neuroprotection by secretion of anti-inflammatory cytokines (green), such as IL-10, which may prevent further neuronal death. Furthermore, recent reports suggest TLRs 2, 4, and 9 signaling may modulate the phagocytosis (blue) and clear the neurotoxic amyloid deposition (). Aβ stimulation, mononuclear cells of normal subjects up-regulate the transcription of β-1,4-mannosyl-glycoprotein 4-β-Nacetylglucosaminyltransferase (MGAT3).

Possible Homo sapiens genes, matched automatically to the figure's text: TLR7, TLR4, TLR5, TLR2, IL1B, TLR1, TLR9, MYD88, MGAT3
